References for The CDC50 P-type ATPase Lipid Flippase Subunit (CDC50) Family (TC 8.A.27)

Chen, B., Y. Jiang, S. Zeng, J. Yan, X. Li, Y. Zhang, W. Zou, and X. Wang. (2010). Endocytic sorting and recycling require membrane phosphatidylserine asymmetry maintained by TAT-1/CHAT-1. PLoS Genet 6: e1001235.
Coleman, J.A. and R.S. Molday. (2011). Critical role of the β-subunit CDC50A in the stable expression, assembly, subcellular localization, and lipid transport activity of the P4-ATPase ATP8A2. J. Biol. Chem. 286: 17205-17216.
Engel, M., P. Snikeris, N. Matosin, K.A. Newell, X.F. Huang, and E. Frank. (2016). mGluR2/3 agonist LY379268 rescues NMDA and GABAA receptor level deficits induced in a two-hit mouse model of schizophrenia. Psychopharmacology (Berl) 233: 1349-1359.
Ennishi, D., S. Healy, A. Bashashati, S. Saberi, C. Hother, A. Mottok, F.C. Chan, L. Chong, L. Abraham, R. Kridel, M. Boyle, B. Meissner, T. Aoki, K. Takata, B.W. Woolcock, E. Viganò, M. Gold, L.L. Molday, R.S. Molday, A. Telenius, M.Y. Li, N. Wretham, N. Dos Santos, M. Wong, N.N. Viller, R.A. Uger, G. Duns, A. Baticados, A. Madero, B.N. Bristow, P. Farinha, G.W. Slack, S. Ben-Neriah, D. Lai, A.W. Zhang, S. Salehi, H.P. Shulha, D.S. Chiu, S. Mostafavi, A.S. Gerrie, D.W. Huang, C. Rushton, D. Villa, L.H. Sehn, K.J. Savage, A.J. Mungall, A.P. Weng, M.B. Bally, R.D. Morin, G.V. Cohen Freue, L.M. Staudt, J.M. Connors, M.A. Marra, S.P. Shah, R.D. Gascoyne, D.W. Scott, and C. Steidl. (2020). TMEM30A loss-of-function mutations drive lymphomagenesis and confer therapeutically exploitable vulnerability in B-cell lymphoma. Nat. Med. 26: 577-588.
Garcia-Sanchez S., Sanchez-Canete MP., Gamarro F. and Castanys S. (2014). Functional role of evolutionarily highly conserved residues, N-glycosylation level and domains of the Leishmania miltefosine transporter-Cdc50 subunit. Biochem J. 459(1):83-94.
Hanson, P.K., L. Malone, J.L. Birchmore, and J.W. Nichols. (2003). Lem3p is essential for the uptake and potency of alkylphosphocholine drugs, edelfosine and miltefosine. J. Biol. Chem. 278: 36041-36050.
Lenoir G., Williamson P., Puts CF. and Holthuis JC. (2009). Cdc50p plays a vital role in the ATPase reaction cycle of the putative aminophospholipid transporter Drs2p. J Biol Chem. 284(27):17956-67.
Liu, L., L. Zhang, L. Zhang, F. Yang, X. Zhu, Z. Lu, Y. Yang, H. Lu, L. Feng, Z. Wang, H. Chen, S. Yan, L. Wang, Z. Ju, H. Jin, and X. Zhu. (2017). Hepatic Tmem30a Deficiency Causes Intrahepatic Cholestasis by Impairing Expression and Localization of Bile Salt Transporters. Am J Pathol 187: 2775-2787.
Misu, K., K. Fujimura-Kamada, T. Ueda, A. Nakano, H. Katoh, and K. Tanaka. (2003). Cdc50p, a conserved endosomal membrane protein, controls polarized growth in Saccharomyces cerevisiae. Mol. Biol. Cell 14: 730-747.
Perandrés-López, R., M.P. Sánchez-Cañete, F. Gamarro, and S. Castanys. (2018). Functional role of highly-conserved residues of the N-terminal tail and first transmembrane segment of a P4-ATPase. Biochem. J. [Epub: Ahead of Print]
Peréz-Victoria, F.J., Sanchez-Canete, M.P., Castanys, S., and Gamarro, F. (2006). Phospholipid translocation and miltefosine potency require both L. donovani miltefosine transporter and the new protein LdRos3 in Leishmania parasites. J. Biol. Chem. 281: 23766-23775.
Poulsen, L.R., R.L. López-Marqués, S.C. McDowell, J. Okkeri, D. Licht, A. Schulz, T. Pomorski, J.F. Harper, and M.G. Palmgren. (2008). The Arabidopsis P4-ATPase ALA3 Localizes to the Golgi and Requires a β-Subunit to Function in Lipid Translocation and Secretory Vesicle Formation. Plant Cell 20: 658-676.
Riekhof, W.R. and Voelker, D.R. (2006). Uptake and utilization of lyso-phosphatidylethanolamine by Saccharomyces cerevisiae. J. Biol. Chem. 281: 36588-36596.
Segawa, K., S. Kurata, Y. Yanagihashi, T.R. Brummelkamp, F. Matsuda, and S. Nagata. (2014). Caspase-mediated cleavage of phospholipid flippase for apoptotic phosphatidylserine exposure. Science 344: 1164-1168.
Timcenko, M., J.A. Lyons, D. Januliene, J.J. Ulstrup, T. Dieudonné, C. Montigny, M.R. Ash, J.L. Karlsen, T. Boesen, W. Kühlbrandt, G. Lenoir, A. Moeller, and P. Nissen. (2019). Structure and autoregulation of a P4-ATPase lipid flippase. Nature 571: 366-370.
Tokai, M., H. Kawasaki, Y. Kikuchi, and K. Ouchi. (2000). Cloning and characterization of the CSF1 gene of Saccharomyces cerevisiae, which is required for nutrient uptake at low temperature. J. Bacteriol. 182: 2865-2868.
Van Der Linden, I.M., S.A. Herrera, C. Montigny, G. Lenoir, T.G. Pomorski, and H.D. Uzun. (2025). A Fluorescence-Based Flippase Assay to Monitor Lipid Transport by Drs2-Cdc50. Bio Protoc 15: e5393.
van der Mark, V.A., D.R. de Waart, K.S. Ho-Mok, M.M. Tabbers, H.W. Voogt, R.P. Oude Elferink, A.S. Knisely, and C.C. Paulusma. (2014). The lipid flippase heterodimer ATP8B1-CDC50A is essential for surface expression of the apical sodium-dependent bile acid transporter (SLC10A2/ASBT) in intestinal Caco-2 cells. Biochim. Biophys. Acta. 1842: 2378-2386.
Wang, J., Q. Wang, D. Lu, F. Zhou, D. Wang, R. Feng, K. Wang, R. Molday, J. Xie, and T. Wen. (2017). A biosystems approach to identify the molecular signaling mechanisms of TMEM30A during tumor migration. PLoS One 12: e0179900.
Wunderlich, J. (2022). Updated List of Transport Proteins in. Front Cell Infect Microbiol 12: 926541.
Yang, Y., W. Liu, K. Sun, L. Jiang, and X. Zhu. (2019). Tmem30a deficiency leads to retinal rod bipolar cell degeneration. J Neurochem 148: 400-412.